Organism: Homo sapiens

Regulation collected from pathway and interaction resources:
- FOXP3 (Forkhead box protein P3) regulates transcription of [this gene product] [HTRIdb; PMID 20554955]

Intercellular roles and location: intracellular, receptor, secreted, secreted enzyme, secreted peptidase

Target: SCPEP1
Identifier: Q9HB40
Protein name: Retinoid-inducible serine carboxypeptidase